A compound

## Properties
* Formula: C6H14FO3P
* Exact mass: 184.0665
* Mol weight: 184.15

## Reactions
* this compound + H2O <=> Diisopropyl phosphate + Hydrofluoric acid (R01533, EC 3.8.2.2)

The compound described above: Isoflurophate
KEGG compound C00202
Also called: Diisopropyl fluorophosphate; DFP

## Comment
* Same as: D00043

## Cross-references
* CAS: 55-91-4
* PubChem: 3502
* ChEBI: 17941
* J-GLOBAL: J4.564K
